2,3',4,4',5-pentachlorobiphenyl
Mus musculus, Comparative Toxicogenomics Database, MeSH C070055

2,3',4,4',5-pentachlorobiphenyl results in increased expression of mRNA:
- Aass, Abhd12, Abhd13, Abhd16b, Abhd4, Abi1, Abo, Abt1, Abtb2, Acbd3, Acin1, Actb, Actg1, Actn4, Acy3, Acyp2, Adam10, Adam23, Adamts6, Adgrg1, Adgrg2, Adprh, Afap1, Afap1l1, Afg3l2, Agl, Agrp, Ahcyl2, Aip, Akap8, Akap8l, Akirin2, Ambra1, Ankrd12, Ankrd13a, Ankrd31, Ankrd48, Ankrd65, Anxa5, Ap3s1, Ap4s1, Apex1, Apex2, Appbp2, Aptx, Arb2a, Arf2, Arf6, Arhgap12, Arhgap15, Arhgap21, Arhgap24, Arhgap39, Arhgef2, Arhgef3, Arid2, Arl1, Arl2, Arnt2, Arpc3, Arpc5, Arvcf, Arxes2, Asb17os, Asf1b, Astl, Asxl2, Atad1, Atf4, Atg101, Atg14, Atg2b, Atl3, Atp13a3, Atp2a2, Atp2b1, Atp5if1, Atp6ap2, Atp6v0d1, Atrn, Atrnl1, Atrx, Aurkc, AV099323, Avpi1, B9d1os, Bach1, Bbs9, Bex6, Bfsp1, Bicdl1, Bik, Bmal1, Bmp15, Bmp2k, Bmp5, Bmp6, Bod1, Bola1, Brinp1, Brip1, Brk1, Bsdc1, C1galt1c1, C1qb, C1qbp, Cacna2d1, Cactin, Cadps, Caln1, Camsap1, Camsap2, Camta1, Camta2, Capns1, Caprin1, Carnmt1, Cbx5, Cby1, Cc2d2b, Ccdc112, Vma22, Ccdc117, Ccdc12, Ccdc124, Ccdc138, Ccdc162, Ccdc178, Ccdc187, Ccdc201, Ccdc6, Drc2, Ccdc73, Ccdc77, Ccl2, Ccna2, Ccnc, Ccnk, Ccno, Ccr4, Ccr8, Ccs, Ccz1, Cd164, Cd164l2, Cd7, Cda, Cdc25a, Cdc42ep5, Cdc45 (PMID 31388691)
- Cdc5l, Cdk12, Cdk13, Cdk20, Cdk5, Cdk5rap2, Cds1, Cds2, Cecr2, Cep20, Cep76, Cep78, Cep85, Cfap206, Cfap251, Cfap43, Cfap61, Cfl1, Cfl2, Cfp, Chmp4c, Chmp5, Chn1, Chrm1, Chst3, Chst5, Cited2, Ckb, Cks1b, Clasp2, Clcn5, Cldn8, Clec2l, Cmklr2, Cmpk1, Cnot6l, Cnpy4, Cnr2, Cntnap2, Coa7, Cog4, Cog5, Commd9, Cops8, Cops9, Copz1, Coq10b, Coq8b, mt-Co1, Cox6a1, Cox7a2l, Cox7b, Cpeb3, Cpne5, Cpq, Crabp2, Creb5, Crisp4, Crkl, Cry1, Crybg3, Csf3r, Csta2, Ctnna3, Ctnnbip1, Cux1, Cyb561d2, Cyp4x1, D6Ertd474e, Dbndd1, Dcaf12, Dcakd, Dcc, Dcp1a, Dcps, Dct, Dctn4, Dctn6, Dda1, Ddi2, Ddit3, Ddr1, Ddx19a, Ddx3x, Ddx5, Dedd, Def6, Defb41, Dennd1b, Dennd2b, Dennd5b, Dennd6a, Dera, Derl2, Derl3, Dipk2a, Dlgap1, Dmac2l, Dmrtb1, Dnaaf1, Dnah12, Dnah8, Dnaja4, Dnajb11, Dnajc19-ps, Dnajc2, Dok2, Dok6, Dpep3, Dppa2, Dppa3, Dpy19l3, Dpy30, Dse, Dsn1, Dtx2, Dtymk, Dusp1, Dusp14, Dusp16, Dynll1, E2f4, Eapp, Ecd, Ece2, Ecpas, Efcab14, Egfl6, Ehd4, Eif2b3, Eif4a1, Eif4enif1, Eif5a, Elf2, Elk4, Elobl, Emc8, Emg1, Enah, Entpd7, Epha10, Ephb1, Ephb4, Eps15, Eral1, Erich1, Ermp1, Esr2, Etfdh, Evx1os (PMID 31388691)
- Exd2, Eya3, F12, F8a, Faddos, Fam110c, Fam117b, Siral2, Fam149a, Fam168a, Fam168b, Fam199x, Fam3c, Fancc, Fbp1, Fbrs, Fbxo33, Fbxo36, Fez1, Fgfr1, Fgfr2, Fhl2, Figla, Fignl1, Fis1, Flnc, Fmc1, Fnbp4, Fnip1, Folr1, Frem2, Frmd5, Ftdc2, Ftl1, Ftl1-ps1, Ftsj1, Fxyd4, G3bp1, Gal3st2b, Galnt1, Gapt, Gart, Gatad2a, Gatd3a, Gbf1, Gdap2, Gdf9, Gdpd3, Gemin6, Gid8, Gigyf2, Gimap3, Gins2, Gja4, Gla, Glce, Glrx, Gna14, Gnb1l, Gnpnat1, Gpbp1l1, Gpi-ps, Gpr137c, Grhl1, Grhl2, Grin2a, Grip1, Grk4, Grm2, Gstp1, Gtf2a1l, Gtf3a, Gtf3c6, Guca2b, Gyg1, H1f0, H1f8, H2ac11, H2aj, H2ax, H2bc11, H2bc13, H2bc4, H2bc8, H3f3a, H3f3b, H3f3c, H4c1, H4c9, Hacd3, Hao1, Has2os, Haus4, Hdgf, Heatr5a, Heg1, Helz, Hes6, Hexd, Hhex, Higd1c, Hikeshi, Hltf, Hmcn1, Hmga1, Hmga1b, Hmgb1-ps3, Hmgb1-ps6, Hmgb3, Hnf1aos1, Hnf4aos, Hnrnpa0, Hoga1, Hook3, Hormad1, Hps5, Hs2st1, Hsd17b12, Hsd17b6, Htra1, Hycc2, Idnk, Ier5l, Ifit1bl2, Ift74, Igf1r, Igf2bp1, Igf2r, Il1rap, Inca1, Inpp5a, Inpp5f, Insig1, Ip6k1, Ipcef1, Ipo8, Ippk, Iqschfp, Irf1, Isoc1, Itch, Itga11, Itgb3bp, Itgb4, Itm2b, Izumo1r, Jag1, Josd2, Kansl1l, Kat6a (PMID 31388691)
- Katna1, Kcmf1, Kcnab1, Kcng2, Kcng3, Kcnip4, Kcnu1, Kctd3, Khk, Khsrp, Kidins220, Kif3a, Kif4, Klhdc3, Klhdc8b, Kmt5a, Krcc1, Krt88, Kxd1, Ky, L3mbtl4, Lama5, Lamp1, Lamtor1, Lamtor3, Lamtor4, Larp1, Lats2, Lbr, Ldhb, Ldhb-ps, Lhx2, Lhx8, Lims1, Lin28b, Lin37, Lin52, Liph, Lmntd1, Lmo7, Lpcat1, Lpcat3, Lrpap1, Lrrc42, Lrrc57, Lrrc8e, Lsm7, Ltbp1, Luc7l, Lyg2, Lyset, Mamld1, Manba, Map1lc3a, Map4k3, Map7d2, Mapk8, Mbd3l2, Mcidas, Mcm4, Mcm5, Mcmbp, Mcrs1, Mdh2, Med15, Med19, Med21, Med27, Med30, Med9, Meis2, Mesp2, Mettl4-ps1, Mettl5, Mfap2, Mgat4a, Micos13, Mier1, Mir3965, Mir694, Mkln1os, Mkrn2, Mlf2, Mllt10, Morn1, Mos, Mpl, Mpp1, Mpped2, Mrnip, Mrpl45, Mrpl46, Mrpl53, Mrpl57, Mrps18b, Mrps25, Ms4a1, Msantd3, Msh5, Mta3, Mtfr1, Mtpn, Mtss1, Mtus2, Muc13, Mul1, Mvp, Myef2, Myh15, Myl4, Myog, Mzt1, Mzt2, N4bp2, Nalcn, Nalf1, Nap1l4, Naxe, Nckap1, Ncoa4, Ncor1, Nde1, Ndel1, Ndufa1, Ndufa2, Ndufaf4, Ndufb3, Nfkbib, Nhsl2, Nipsnap2, Nlk, Nlrp12, Nlrp4f, Nme6, Nmt1, Nono, Noto, Npcd, Npffr2, Nprl2, Nr2e1, Nrbf2, Nsd1, Nsdhl, Ntn4, Nudc-ps1, Nudt1, Nudt16l1, Nudt4, Nupr2 (PMID 31388691)
- Nxn, Oas1f, Oaz1-ps, Obox7, Opa1, Oprd1, Or4c110, Or6c70, Orc5, Osbpl10, Oscp1, Oser1, Otub1, Otub2, Ovol2, Pacsin2, Padi2, Paip1, Paip2, Pakap, Pald1, Pals2, Papln, Pard3, Parp12, Parp14, Pced1b, Pdcd2l, Pdhx, Pdzd11, Pdzd2, Pecr, Peg3, Peli1, Pex16, Phb2, Phf1, Phf12, Phf13, Phrf1, Pi4ka, Pibf1, Pik3cb, Pik3cd, Pip4p2, Pitpna, Pitpnc1, Pkig, Pkp1, Pla2g4c, Pla2g4f, Plaa, Plagl1, Plat, Plcb4, Plce1, Plekhg1, Plekho2, Plin3, Plpp3, Plvap, Plxdc1, Pnrc1, Poglut2, Pola1, Pole3, Polr1c, Polr2c, Polr2e, Polr2l, Popdc3, Ppia, Ppp1cb, Ppp1r13l, Ppp1r26, Ppp6r3, Ppwd1, Pramel13, Pramel15, Pramel34, Prim1, Prkd1, Prl8a2, Prr12, Prrc2a, Psenen-ps, Psmd12, Psme3, Psmg4, Pstpip2, Ptcd1, Ptgis, Ptp4a2, Ptpn21, Puf60, Pxmp2, Pygl, R3hdm2, R3hdm4, Rab1a, Rab3b, Rab7, Rabac1, Rabgap1l, Rad17, Ramac, Rap2b, Rb1, Rbm10, Rbm20, Rbm27, Rbm7, Rbp7, Rbpj, Rbpj-ps3, Rbpms, Rc3h1, Reck, Rell1, Rere, Rhbdf1, Rhbdl3, Rhoa, Rhobtb1, Rhot1, Ric1, Rida, Rigi, Rimkla, Rims1, Rn18s-rs5, Rn7sk, Rnaseh2c, Rnf10, Rnf115, Rnf122, Rnf181, Rnf183, Rnf185, Rnf2, Rnf20, Rnf216, Rnf38, Rnf5, Rnps1, Rora, Rpa1, Rpa3, Rph3a, Rpl13-ps6 (PMID 31388691)
- Rpl14-ps1, Rpl26, Rpl27, Rpl28-ps1, Rpl30, Rpl30-ps1, Rpl30-ps6, Rpl30-ps9, Rpl36al, Rpl36a-ps3, Rpl37rt, Rpl39, Rpl39-ps1, Rpl41, Rpl5-ps1, Rpn1, Rpp25l, Rpp38, Rps12-ps4, Rps13-ps1, Rps24-ps3, Rps25-ps1, Rps26-ps1, Rps2-ps10, Rps6kb1, Rraga, Rras2, Rreb1, Rrn3, Rsph3b, Rtraf-ps, Runx1t1, Sall4, Sash3, Scand1, Scarb2, Scml2, Scp2, Scube2, Sdf2, Sdhaf2, Sdhaf3, Sec13, Sec23a, Selenot, Sema3a, Sephs2, Sertad3, Set, Sfi1, Sfxn4, Sgip1, Sgta, Sh2d3c, Sh3gl1, Sh3kbp1, Siah2, Sidt1, Skap1, Ski, Slain1, Slain2, Slc15a1, Slc16a14, Slc17a9, Slc25a13, Slc25a43, Slc25a53, Slc26a5, Slc37a3, Slc39a1, Slc3a2, Slc44a2, Slc4a3, Slc6a6, Slirp, Smad4, Smagp, Smc1a, Smdt1, Smim20, Smim8, Smyd3, Snapc5, Snrpn, Snu13, Snupn, Snx1, Snx29, Snx3, Snx8, Socs6, Sp100, Sp3os, Spag16, Spag6l, Spata7, Spats2, Spcs1, Spint1, Spire1, Spred2, Srebf2, Srrd, Ssh1, Ssh2, Ssna1, Sspn, St18, Stard7, Stk10, Stk35, Stk36, Stk38l, Stmn1, Stom, Stoml2, Ston1, Strn3, Stt3b, Stx2, Sugct, Sulf2, Sumo2, Supt16, Supt6, Surf4, Suv39h2, Svbp, Svopl, Swap70, Syap1, Syngr1, Synj2, Synrg, Syt1, Sytl3, T2, Taar7a, Tacc3, Taf12, Taf5, Taok1, Tax1bp3, Tbk1, Tbl2, Tcea1-ps1, Tceal8, Tcl1, Tcl1b1 (PMID 31388691)
- Tcl1b2, Tcl1b5, Tecr, Tecrl, Teddm1b, Ten1, Tenm1, Tent4a, Tet3, Tex14, Tex19.2, Tex26, Tfap2e, Thap11, Them7, Thoc2, Thoc5, Thsd7b, Timm10, Timm8b, Tipin, Tjap1, Tlk1, Tm2d1, Tm4sf1, Tm9sf4, Tmc1, Tmcc3, Tmco1, Tmed7, Tmem131, Tmem14c, Tmem181a, Tmem201, Tmem203, Tmem205, Tmem229b, Tmem230, Cdc50b, Tmem41b-ps, Tmem59, Tmem60, Tmem92, Tmem97, Tmem9b, Tmf1, Tnpo1, Tob1, Tob2, Tom1l2, Tomm20l, Tor1a, Tpgs1, Tph2, Tprg1l, Trafd1, Trappc2, Trappc6b, Triap1, Trim13, Trim71, Trim75, Trip12, Tyw2, mt-Tp, Trp53inp1, Trpc7, Trpm2, Tsc22d4, Tssk4, Ttc33, Ttc41, Tuba1c, Tuba3b, Tubb4b, Tubb5, Tut4, Twf2, Txn2, Txndc5, Ubb, Ubb-ps, Ubc, Ube2b, Ube2e2, Ube2g2, Ube2n, Ube2r2, Ube2s, Ubr2, Ubxn10, Ubxn4, Uchl4, Uevld, Ugcg, Uhrf1, Unc13c, Ung, Upf1, Uqcr11, Uqcrh, Urgcp, Usp26, Usp28, Usp29, Usp32, Usp34, Usp37, Usp48, Usp9x, Vav2, Vkorc1, Vmn2r-ps127, Vps54, Vrtn, Wdr1, Wdr70, Wdr72, Wdr83os, Wdr86, Wtap, Xlr3a, Xpnpep1, Yes1, Yif1a, Yipf4, Ywhae, Zbtb46, Zc3h6, Zfhx3, Zfp13, Zfp212, Zfp26, Zfp341, Zfp383, Zfp423, Zfp433, Zfp54, Zfp618, Zfp689, Zfp735, Zfp746, Zfp750, Zfp790, Zfp839, Zfp87, Zfp949, Zfp958, Zfp985, Zfyve26, Zfyve28 (PMID 31388691)
- Zfyve9, Zkscan5, Zmym6, Zmynd15 (PMID 31388691)
- Cyp1a2, Cyp1b1 (PMID 23674508)
- Icam1, Vcam1 (PMID 22240979)
- Cyp1a1 (PMID 16750337)

2,3',4,4',5-pentachlorobiphenyl results in decreased expression of mRNA:
- Abat, Acaca, Acer1, Actn2, Alkbh5, Ankrd35, Ankrd39, Ano4, Anxa4, Aoah, Ap3b2, Arhgap18, Arhgap32, Asap3, Atcay, Atf7, Avpr1a, Bicd1, Camk1d, Card14, Catsperg1, Cbx3-ps1, Ccdc85c, Ccdc88c, Ccdc92, Cdh18, Cep112, Chrm2, Cln8, Col5a2, Ctf2, Dars2, Depdc5, Dlgap2, Dnah2, Dnajb14, Dnmt1, Dnmt3a, Dnmt3l, Dpp8, Dst, Dusp29, Edil3, Efhd1, Eid2, Eml5, Epb41l1, Erbb4, Etv4, F8, Fam76a, Fam78a, Foxn3, Gab3, Gabpb2, Gal3st2, Galm, Gdpd5, Gnal, Gramd2b, H3f3a-ps2, Hemgn, Hgsnat, Hspa9, Iars2, Itpr3, Junos, Kcnmb2, Kdelr2, Kdm4c, Kdm6b, Klhl7, Kpna1, Limd1, Lrrc20, Lsm10, Lyn, Map3k3, Mas1, Mdn1, Mgat5, Mrpl27, Mup-ps3, Myzap, Naaladl2, Nfe2l3, Ninj1, Npepps, Nphs1, Nudt13, Nup210l, Nup98, Obox3, Odad4, Oxsr1, Padi4, Papolg, Paqr3, Parp9, Pcdh15, Pfas, Pfkfb4, Pigt, Pja1, Pls3, Pole4, Ppfia3, Ppm1l, Pramel29, Prcc, Prcp, Pros1, Pspc1, Ptpn13, Pzp2, Rab34, Reep3, Rpgrip1, Rragc, Rragd, Rs1, Sag, Sccpdh, Sdc2, Serpinb9c, Sgms2, Sgpl1, Sh3d19, Shank1, Skor2, Slc22a14, Slc22a20, Slc25a24, Slc2a3, Slc38a1, Slc45a4, Slc47a2, Slc7a6, Sos2, Sppl2a, Sppl2b, Srrm4, Tead1, Tenm3, Tex21, Tjp2, Vma12, Tmod4, Traf3, Trerf1 (PMID 31388691)
- Trmt9b, Ttl, Uhrf1, Vdac1, Wdcp, Wipf2, Xpo7, Ybx1, Zbtb37, Zfp553, Zfp64, Zfp652, Zfp976, Zfpm2, Zscan25 (PMID 31388691)

2,3',4,4',5-pentachlorobiphenyl affects the expression of mRNA:
- Cpsf4, Defb50, Dmac1, Dpm3, Fiz1, Gli2, Gpc5, Greb1l, H4c8, Idua, Il1rapl2, Kdm3a, Lratd1, Mapk1ip1l, Med26, Mrpl36, Nfatc3, Nherf2, Noct, Nsun3, Pah, Pgrmc1, Pias2, Rassf5, Rbmxl1, Rn7s2, Rpl35a-ps3, Siah1a, Slc16a13, Smad3, Smim26, Smim3, Sox15, Taar8a, Tbc1d10b, Tent5b, Tmem65, Trim11, Trim43a, Tspan17, Tspan33, Tubb2b, Ube3d, Usp50, Zdhhc24, Zkscan17 (PMID 31388691)

2,3',4,4',5-pentachlorobiphenyl results in increased activity of protein:
- Cyp1a1, Cyp1a2 (PMID 10986007)
- Ahr (PMID 25654323)
- Casp9 (PMID 19362103)

2,3',4,4',5-pentachlorobiphenyl results in increased expression of protein:
- Icam1, Vcam1 (PMID 22240979)
- Tjp1 (PMID 20064788)

2,3',4,4',5-pentachlorobiphenyl results in decreased methylation of gene:
- Igf2r, Peg3, Snrpn (PMID 31388691)

2,3',4,4',5-pentachlorobiphenyl affects the activity of protein:
- Casp3, Casp7 (PMID 19362103)

2,3',4,4',5-pentachlorobiphenyl results in decreased expression of protein:
- Cldn5 (PMID 20064788)

2,3',4,4',5-pentachlorobiphenyl affects the expression of protein:
- Gnrh1 (PMID 19362103)

Interactions in context:
- 2,3',4,4',5-pentachlorobiphenyl promotes the reaction [AHR protein results in increased expression of CYP1A2] (PMID 20961953)
- [3,4,3',4'-tetrachlorobiphenyl co-treated with 3,4,5,3',4'-pentachlorobiphenyl co-treated with 3,4,5,3',4',5'-hexachlorobiphenyl co-treated with 2,3,3',4,4'-pentachlorobiphenyl co-treated with 2,3',4,4',5-pentachlorobiphenyl co-treated with 2,2',3',4,4',5-hexachlorobiphenyl co-treated with 2,4,5,2',4',5'-hexachlorobiphenyl co-treated with PCB 180] promotes the reaction [AHR protein results in increased expression of CYP1A2 mRNA] (PMID 20961953)
- [AHR protein co-treated with CYP1A2 protein] affects the susceptibility to [3,4,3',4'-tetrachlorobiphenyl co-treated with 3,4,5,3',4'-pentachlorobiphenyl co-treated with 3,4,5,3',4',5'-hexachlorobiphenyl co-treated with 2,3,3',4,4'-pentachlorobiphenyl co-treated with 2,3',4,4',5-pentachlorobiphenyl co-treated with 2,2',3',4,4',5-hexachlorobiphenyl co-treated with 2,4,5,2',4',5'-hexachlorobiphenyl co-treated with PCB 180] (PMID 20961953)
- 2,3',4,4',5-pentachlorobiphenyl inhibits the reaction [Tetrachlorodibenzodioxin results in increased activity of CYP1A1 protein] (PMID 16750337)
- 2,3',4,4',5-pentachlorobiphenyl inhibits the reaction [Tetrachlorodibenzodioxin results in increased expression of CYP1A1 mRNA] (PMID 16750337)
- CYP1A2 results in decreased susceptibility to 2,3',4,4',5-pentachlorobiphenyl (PMID 21571617)
- [2,4,5,2',5'-pentachlorobiphenyl co-treated with 2,3',4,4',5-pentachlorobiphenyl] results in increased expression of FSHB mRNA (PMID 27417426)
- [2,4,5,2',4',5'-hexachlorobiphenyl co-treated with 2,4,4',5-tetrachlorobiphenyl co-treated with 2,3',4,4',5-pentachlorobiphenyl] affects the expression of GNRH1 protein (PMID 19362103)
- Fulvestrant affects the reaction [2,3',4,4',5-pentachlorobiphenyl affects the expression of GNRH1 protein] (PMID 19362103)
- ICAM1 protein affects the susceptibility to 2,3',4,4',5-pentachlorobiphenyl (PMID 22240979)
- [2,4,5,2',5'-pentachlorobiphenyl co-treated with 2,3',4,4',5-pentachlorobiphenyl] results in increased expression of LHB mRNA (PMID 27417426)
- 2,3',4,4',5-pentachlorobiphenyl affects the reaction [TJP1 protein binds to OCLN protein] (PMID 20064788)
- VCAM1 protein affects the susceptibility to 2,3',4,4',5-pentachlorobiphenyl (PMID 22240979)

Effects on cell and tissue processes:
- [2,4,5,2',5'-pentachlorobiphenyl co-treated with 2,3',4,4',5-pentachlorobiphenyl] results in decreased blastocyst formation, in Testis (PMID 27417426)
- 2,3',4,4',5-pentachlorobiphenyl results in decreased C-5 methylation of cytosine, in Oocytes (PMID 31388691)
- [2,3',4,4',5-pentachlorobiphenyl results in decreased C-5 methylation of cytosine] which results in decreased abundance of 5-Methylcytosine, in Oocytes (PMID 31388691)
- 2,3',4,4',5-pentachlorobiphenyl inhibits the reaction [TNF protein results in decreased cell growth], in 3T3-L1 Cells (PMID 29704545)
- BIRC5 protein affects the reaction [2,3',4,4',5-pentachlorobiphenyl inhibits the reaction [TNF protein results in decreased cell growth]], in 3T3-L1 Cells (PMID 29704545)
- CIDEC protein affects the reaction [2,3',4,4',5-pentachlorobiphenyl inhibits the reaction [TNF protein results in decreased cell growth]], in 3T3-L1 Cells (PMID 29704545)
- PLIN1 protein affects the reaction [2,3',4,4',5-pentachlorobiphenyl inhibits the reaction [TNF protein results in decreased cell growth]], in 3T3-L1 Cells (PMID 29704545)
- sepantronium inhibits the reaction [2,3',4,4',5-pentachlorobiphenyl inhibits the reaction [TNF protein results in decreased cell growth]], in 3T3-L1 Cells (PMID 29704545)
- 2,3',4,4',5-pentachlorobiphenyl results in decreased chromosome organization involved in meiotic cell cycle, in Oocytes (PMID 31388691)
- 2,3',4,4',5-pentachlorobiphenyl affects DNA methylation on cytosine, in Oocytes (PMID 31388691)
- [2,3',4,4',5-pentachlorobiphenyl affects DNA methylation on cytosine] which results in decreased abundance of 5-Methylcytosine, in Oocytes (PMID 31388691)
- [2,3',4,4',5-pentachlorobiphenyl affects DNA methylation on cytosine] which results in increased abundance of 5-hydroxymethylcytosine, in Oocytes (PMID 31388691)
- 2,3',4,4',5-pentachlorobiphenyl results in decreased fertilization, in Oocytes (PMID 31388691)
- [2,4,5,2',5'-pentachlorobiphenyl co-treated with 2,3',4,4',5-pentachlorobiphenyl] results in decreased Leydig cell differentiation, in Testis (PMID 27417426)
- 2,3',4,4',5-pentachlorobiphenyl results in decreased polar body extrusion after meiotic divisions, in Oocytes (PMID 31388691)
- [2,4,5,2',5'-pentachlorobiphenyl co-treated with 2,3',4,4',5-pentachlorobiphenyl] results in increased positive regulation of cell death, in Testis, Spermatozoa (PMID 27417426)
- [2,4,5,2',5'-pentachlorobiphenyl co-treated with 2,3',4,4',5-pentachlorobiphenyl] promotes the reaction [Diethylhexyl Phthalate results in decreased positive regulation of male gonad development], in Testis (PMID 27417426)
- [2,4,5,2',5'-pentachlorobiphenyl co-treated with 2,3',4,4',5-pentachlorobiphenyl] results in decreased positive regulation of male gonad development, in Testis (PMID 27417426)
- Diethylhexyl Phthalate promotes the reaction [[2,4,5,2',5'-pentachlorobiphenyl co-treated with 2,3',4,4',5-pentachlorobiphenyl] results in decreased positive regulation of male gonad development], in Testis (PMID 27417426)
- 2,3',4,4',5-pentachlorobiphenyl results in decreased spindle assembly involved in female meiosis II, in Oocytes (PMID 31388691)
- [2,4,5,2',5'-pentachlorobiphenyl co-treated with 2,3',4,4',5-pentachlorobiphenyl] results in decreased testosterone biosynthetic process, in Testis (PMID 27417426)
